Organism: Homo sapiens

Ligands in cell-cell communication lists:
CCL16 (HCC-4 / LCC-1): listed by Kirouac 2010

Receptor: CCR 1/2